Mibefradil
Rattus norvegicus, Comparative Toxicogenomics Database, MeSH D020748

Interactions in context:
- Mibefradil inhibits the reaction [[Colforsin co-treated with 1-Methyl-3-isobutylxanthine] results in increased activity of CACNA1G protein] (PMID 17110049)
- Mibefradil inhibits the reaction [[Colforsin co-treated with 1-Methyl-3-isobutylxanthine] results in increased activity of CACNA1H protein] (PMID 17110049)
- Mibefradil inhibits the reaction [[Colforsin co-treated with 1-Methyl-3-isobutylxanthine] results in increased activity of CACNA1I protein] (PMID 17110049)
- Mibefradil inhibits the reaction [Potassium results in increased secretion of CALCA protein] (PMID 18178321)
- Mibefradil inhibits the reaction [[Sodium Chloride, Dietary co-treated with Desoxycorticosterone] results in increased expression of EDN1 mRNA] (PMID 8934362)
- Mibefradil inhibits the reaction [Tetrachlorodibenzodioxin results in increased secretion of [HEXB protein binds to HEXA protein]] (PMID 19546254)
- Mibefradil inhibits the reaction [Tetrachlorodibenzodioxin results in increased secretion of LAMP1 protein] (PMID 19546254)

Effects on cell and tissue processes:
- Mibefradil results in decreased cell population proliferation, in Brain, Cell Line, Tumor (PMID 12130671)
- Mibefradil inhibits the reaction [Baclofen results in decreased excitatory postsynaptic potential], in Suprachiasmatic Nucleus, Neurons (PMID 16709723)
- Mibefradil results in decreased monoatomic ion transport, in Myocytes, Smooth Muscle (PMID 20125181)
- Mibefradil results in decreased regulation of blood pressure, in Cardiovascular System (PMID 8794820)
